MNXR109432: parathion,NADPH---hemoprotein reductase:oxygen oxidoreductase (paraoxon-forming)

Reaction: sulfur + paraoxon + [Oxidized NADPH---hemoprotein reductase] + H2O = parathion + [Reduced NADPH---hemoprotein reductase] + O2
Not balanced or not checked.
Compounds:
- sulfur (MNXM1107418; chebi:26833), S, charge 0, SMILES S
- paraoxon (MNXM4766; chebi:27827), C10H14NO6P, charge 0, SMILES CCOP(=O)(OCC)OC1=CC=C([N+](=O)[O-])C=C1
- [Oxidized NADPH---hemoprotein reductase] (MNXM729103; keggC:C03161)
- H2O (WATER; mnx:WATER), H2O, charge 0, SMILES [H]O[H]
- parathion (MNXM2552; chebi:27928), C10H14NO5PS, charge 0, SMILES CCOP(=S)(OCC)OC1=CC=C([N+](=O)[O-])C=C1
- [Reduced NADPH---hemoprotein reductase] (MNXM728239; keggC:C03024)
- O2 (MNXM735438; chebi:15379), O2, charge 0, SMILES O=O
EC numbers: 1.14.14.1 (unspecific monooxygenase)

The same reaction in each source database:
- KEGG R05259 (parathion,NADPH---hemoprotein reductase:oxygen oxidoreductase (paraoxon-forming)): Parathion + [Reduced NADPH---hemoprotein reductase] + Oxygen <=> Paraoxon + [Oxidized NADPH---hemoprotein reductase] + Sulfur + H2O
